Receptor: RET+GFRA3
Organism: Homo sapiens

Ligands in cell-cell communication lists:
1. ARTN (Artemin): listed by CellPhoneDB v5, ICELLNET v2; Signaling by RET receptors; ligand-receptor; Growth factor: GDNF family; PMID 16765900, 9883723